SIVA1 (Homo sapiens): relations recorded in Comparative Toxicogenomics Database
This database curates links between chemicals and genes. Its gene-to-gene pairs are inferred by rule, often only because both genes are linked to the same chemical, so the cited papers may not show a direct effect.

SIVA1 has its state changed by AQP7 [PMID 11972053, 32406909]; AQP9 [PMID 11972053, 19341753, 32406909]; AS3MT [PMID 28537708, 32406909]; CA1 [PMID 16683188, 23720494]; CTSL [PMID 23968587, 32406909]; EGF [PMID 1502195, 16683188]; GSTO1 [PMID 16930657, 32406909]; HSPA1B [PMID 16513158, 16683188]; IFNA1 [PMID 16005709, 16683188]; IFNA13 [PMID 16005709, 16683188]; IFNG [PMID 16683188, 19306086]; IL1A [PMID 1502195, 9278552, 16683188]; IL1B [PMID 1502195, 16683188]; IL6 [PMID 16513158, 16683188, 20471814, 21333594]; LEP [PMID 10965932, 16683188]; MCOLN1 [PMID 16683188, 20864526]; MIR182 [PMID 16683188, 22045813]; MIR183 [PMID 16683188, 22045813]; MIR96 [PMID 16683188, 22045813]; NBDY [PMID 16683188, 23720494]; NGB [PMID 16683188, 19154338]; PNP [PMID 12928150, 19248796, 32406909]; PPCDC [PMID 16683188, 23720494]; PSEN1 [PMID 16683188, 21239495]; SLC11A2 [PMID 16683188, 19306086].
SIVA1 has its state changed by SLC30A1 [PMID 16683188, 18615482]; SLC30A2 [PMID 16683188, 17065149, 17126599, 17349999, 19494234, 19496757]; SLC30A3 [PMID 16683188, 17349999]; SLC30A5 [PMID 16683188, 17234632]; SLC30A8 [PMID 16683188, 16984975]; SLC39A1 [PMID 11301334, 12888280, 14525987, 15322118, 16683188, 17126599 and 1 more]; SLC39A4 [PMID 12801924, 14709598, 15322118, 16683188, 17126599, 17202136]; SLC39A6 [PMID 12839489, 16683188, 17126599, 18272141]; SLC39A8 [PMID 16683188, 18390834]; SLCO1B1 [PMID 16479312, 32406909]; TNF [PMID 7532385, 16513158, 16683188, 19306086]; TRPM7 [PMID 16683188, 30770447]; TRPV5 [PMID 16683188, 23968883]; TRPV6 [PMID 16683188, 21146870].
SIVA1 is affected by (+)-catechin [PMID 24763279]; Arsenic [PMID 21291286]; CGP 52608 [PMID 28238834]; Lactic Acid [PMID 30851411]; Nicotine [PMID 16949557]; Vincristine [PMID 23649840]; Zinc deficiency; acrolein [PMID 32699268]; alpha-pinene [PMID 32699268]; arsenite(3-) [PMID 32406909]; beauvericin [PMID 29203277]; benzo[a]pyrene [PMID 20106945, 27901495]; bis(2-ethylhexyl) phthalate [PMID 28412506]; bisphenol A [PMID 25181051, 30903817]; bortezomib [PMID 17659339]; butan-1-ol [PMID 29432896]; calcitriol [PMID 21592394]; cannabidiol [PMID 27932991]; chloroacetaldehyde [PMID 25596134]; cidofovir anhydrous [PMID 25596134]; cisplatin [PMID 21858171, 25596134, 27594783]; clodronic acid [PMID 25596134]; cobalt dichloride [PMID 19376846]; copper(II) sulfate [PMID 19549813]; cyclosporin A [PMID 25562108, 25596134].
SIVA1 is affected by dicrotophos [PMID 28302478]; dioxygen [PMID 25596134]; ifosfamide [PMID 25596134]; lead(0) [PMID 28903495]; methyl methanesulfonate [PMID 23649840]; ozone [PMID 32699268, 35430440]; paracetamol [PMID 25704631]; phenobarbital [PMID 19159669, 23091169]; piroxicam [PMID 21858171]; sodium arsenite [PMID 34032870]; testosterone [PMID 21592394, 21669218]; urethane [PMID 28818685]; valproic acid [PMID 24535564, 25979313, 29154799]; volatile organic compound [PMID 32699268].
SIVA1 is in a complex with G3BP1; RORA.